EC 2.4.1.306: UDP-GalNAc:alpha-D-GalNAc-diphosphoundecaprenol alpha-1,3-N-acetylgalactosaminyltransferase

Reaction catalysed:
- N-acetyl-alpha-D-galactosaminyl-di-trans,octa-cis-undecaprenyl diphosphate + UDP-N-acetyl-alpha-D-galactosamine = alpha-D-GalNAc-(1->3)-alpha-D-GalNAc-di-trans,octa-cis-undecaprenyl diphosphate + UDP + H(+)
Comments:
- The enzyme is involved in the the biosynthesis of the O-polysaccharide repeating unit of Escherichia coli serotype O86.
Class: Transferases (EC 2.-.-.-) > Glycosyltransferases (EC 2.4.-.-) > Hexosyltransferases (EC 2.4.1.-)
Rhea reactions: N-acetyl-alpha-D-galactosaminyl-di-trans,octa-cis-undecaprenyl diphosphate + UDP-N-acetyl-alpha-D-galactosamine = alpha-D-GalNAc-(1->3)-alpha-D-GalNAc-di-trans,octa-cis-undecaprenyl diphosphate + UDP + H(+) (RHEA:36759)
Pathways recorded on its proteins:
- Bacterial outer membrane biogenesis; LPS O-antigen biosynthesis (2)

Swiss-Prot proteins (2 in 1 organisms):
- Escherichia coli: wbiN (P0DMP7), wbnH (P0DMP6)
